isovaleric acid
Rattus norvegicus, Comparative Toxicogenomics Database, MeSH C008216

Effects on cell and tissue processes:
- [[isovaleric acid co-treated with Pyrazines co-treated with triethylamine] results in decreased voltage-gated monoatomic ion channel activity] which results in increased negative regulation of monoatomic ion transmembrane transport, in Olfactory Receptor Neurons, Cells, Cultured (PMID 10600760)
- [isovaleric acid co-treated with Pyrazines co-treated with triethylamine] results in decreased voltage-gated monoatomic ion channel activity, in Olfactory Receptor Neurons, Cells, Cultured (PMID 10600760)
